MNXR156868: Exchange of LDL Hs

Reaction: Low Density Lipoprotein [side 1] = Low Density Lipoprotein [side 2]
Mass and charge balanced. Transport between compartments.
Compounds:
- Low Density Lipoprotein (MNXM1093270; biggM:ldl_hs)

The same reaction in each source database:
- BiGG EX_ldl_hs_e (Exchange of LDL Hs): Low Density Lipoprotein [model boundary] = Low Density Lipoprotein [extracellular]
